Pathway: D-galactose 6-phosphate degradation
Organism: Streptococcus pyogenes serotype M3 (strain SSI-1)

Class: Carbohydrate metabolism

Sub-pathway: D-tagatose 6-phosphate from D-galactose 6-phosphate
Step 1 of 1: Galactose-6-phosphate isomerase subunit LacA 1, gene lacA1 (SPs0382), UniProt P0DC05, EC 5.3.1.26
  aldehydo-D-galactose 6-phosphate = keto-D-tagatose 6-phosphate [RHEA:13033]
  Evidence for the pathway: by sequence model
Step 1 of 1: Galactose-6-phosphate isomerase subunit LacA 2, gene lacA2 (SPs1657), UniProt P0DC07, EC 5.3.1.26
  aldehydo-D-galactose 6-phosphate = keto-D-tagatose 6-phosphate [RHEA:13033]
  Evidence for the pathway: by sequence model
Step 1 of 1: Galactose-6-phosphate isomerase subunit LacB 1, gene lacB1 (SPs0383), UniProt P0DC09, EC 5.3.1.26
  aldehydo-D-galactose 6-phosphate = keto-D-tagatose 6-phosphate [RHEA:13033]
  Evidence for the pathway: by sequence model
Step 1 of 1: Galactose-6-phosphate isomerase subunit LacB 2, gene lacB2 (SPs1656), UniProt P0DC11, EC 5.3.1.26
  aldehydo-D-galactose 6-phosphate = keto-D-tagatose 6-phosphate [RHEA:13033]
  Evidence for the pathway: by sequence model
